Organism: Homo sapiens

Regulation collected from pathway and interaction resources:
- LRRK2 (Leucine-rich repeat serine/threonine-protein kinase 2) inhibits [this gene product] [HINT, IntAct, Lit-BM-17, SIGNOR, iPTMnet; PMID 21850687, 24459295]
- MAP3K13 (Mitogen-activated protein kinase kinase kinase 13) acts on [this gene product] [HINT, HPRD, InnateDB, Lit-BM-17, PhosphoPoint; PMID 12492477, 32707033]
- FOXO3 (Forkhead box protein O3) activates [this gene product] [SPIKE; PMID 18195003]
- MYC (Myc proto-oncogene protein) activates [this gene product] [ACSN, Wang; PMID 12011429]
- RPS6KC1 (Inactive ribosomal protein S6 kinase delta-1) acts on [this gene product] [HINT, HPRD, PhosphoPoint; PMID 15750338]
- SRXN1 (Sulfiredoxin-1) activates [this gene product] [ACSN, Wang; PMID 19176523]
- Signalling regulators without a cited paper, each activates [this gene product]: MAX, NFE2L2, TP53 [Wang]
- MYC (Myc proto-oncogene protein) induces transcription of [this gene product] [DoRothEA-A, ExTRI, GEREDB, ORegAnno, RegNetwork, TRED, TRRUST, DoRothEA confidence A; PMID 12011429, 19408305]
- AR (Androgen receptor) regulates transcription of [this gene product] [HTRIdb; PMID 20610535]
- FOXO3 (Forkhead box protein O3) induces transcription of [this gene product] [ExTRI, NTNU.Curated, TFe, DoRothEA confidence A; PMID 18195003]
- NRF1 (Nuclear respiratory factor 1) induces transcription of [this gene product] [ExTRI, TRRUST, DoRothEA confidence D; PMID 21051700]
- YY1 (Transcriptional repressor protein YY1) induces transcription of [this gene product] [ORegAnno, DoRothEA confidence D; PMID 22951020]
- hsa-miR-383-3p targets the mRNA of [this gene product] [miRTarBase, ncRDeathDB; PMID 33747176, 23157748, 23227829]
- hsa-miR-383-5p targets the mRNA of [this gene product] [miRTarBase, ncRDeathDB; PMID 23227829, 23157748]
- hsa-miR-875-3p targets the mRNA of [this gene product] [ncRDeathDB; PMID 23846856]
- hsa-miR-875-5p targets the mRNA of [this gene product] [ncRDeathDB; PMID 23846856]
- Phosphorylation at Thr146 by LRRK2 [SIGNOR; PMID 21850687]
- Binding partners, no direction known: MAGEA11 [HPRD, SPIKE; PMID 16189514]; [this gene product] [DIP, HINT, HPRD; PMID 25914057, 27238969, 29438714, 11591653]

Intercellular roles and location: intracellular

Target: PRDX3
Identifier: P30048
Protein name: Thioredoxin-dependent peroxide reductase, mitochondrial